Pak activation by the small GTPases Rac and Cdc42
Pak protein kinases and their role in cancer. Bettina Dummler, et al. Cancer Metastasis Rev. ;28(0):51-63. PMC3923596, F2

Schematic diagram of Pak activation by the small GTPases Rac and Cdc42. Signals from receptor tyrosine kinases, (e.g. insulin, EGF, PDGF, and VEGF receptors) and G protein-coupled receptors lead to activation of Pak via GTP-bound Rac and Cdc42. Activated Pak in turn initiates signaling cascades that culminate in the cellular response. In addition, activated Pak potentiates activation of the MAP kinase pathway. Of note, while activation of Pak via Rac and Cdc42 is well characterized, a number of GTPase-independent mechanisms for Pak activation have also been identified. GPCR, G protein-coupled receptors; RTK, receptor tyrosine kinase; PI3 K, phosphatidylinositol-3 kinase; PIP3, phosphatidylinositol (3, 4, 5) trisphosphate
